cyclic electron flow (MetaCyc pathway; reactions matched in BKMS-react)

- plastoquinol-plastocyanin reductase (EC 7.1.1.6) [Arabidopsis thaliana petC]: plastoquinol + 2 oxidized plastocyanin + 2 H+[side 1] = plastoquinone + 2 reduced plastocyanin + 4 H+[side 2]
   note: The reaction catalyzed by |FRAME: EC-7.1.1.6| is achieved by the Q-cycle. The Q-cycle can be divided into two halves.  In the first half, a molecule of |FRAME: Plastoquinols plastoquinol| transfers its electrons via bifurcation to two acceptors: the first electron is transferred to |FRAME: Plastocyanin-Reduced|, releasing a proton to the thylakoid lumen and forming a radical |FRAME: Semiplastoquinones semiplastoquinone|. The semiquinone radical donates the second electron to cytochrome b6, where it is transferred to a different |FRAME: PLASTOQUINONE plastoquinone| molecule, forming another |FRAME: Semiplastoquinones "semiplastoquinone radical"|. This sequence of events can be summarized by the following reaction:  |FRAME: RXN-22952|  In the second half of the cycle, another |FRAME: Plastoquinols plastoquinol| is processed in a similar manner. It too transfers its electrons via bifurcation to |FRAME: Plastocyanin-Reduced|, releasing a second proton to the thylakoid lumen and forming a radical |FRAME: Semiplastoquinones semiplastoquinone|. This radical transfers the second electron to cytochrome b6. However, at this point the second cycle differs from the first one, since the second electron reaches the semiquinone that formed during the first half cycle, resulting in its reduction to |FRAME: Plastoquinols plastoquinol|in a reaction that extracts two protons from the cytoplasmic side of the thylakoid membrane. This half cycle could be summarized as follows:  |FRAME: TRANS-RXN-509|; natural substrates, generic
   ids: KEGG R03817,R08409; MetaCyc PLASTOQUINOL--PLASTOCYANIN-REDUCTASE-RXN; BRENDA BR37057,BS453796
- ferredoxin---quinone oxidoreductase (H+-translocating) (EC 7.1.1.10): 2 reduced ferredoxin [iron-sulfur] cluster + plastoquinone + 6 H+[side 1] = 2 oxidized ferredoxin [iron-sulfur] cluster + plastoquinol + 7 H+[side 2]
   note: natural substrates, generic, protein
   ids: MetaCyc RXN-22408; BRENDA BR53260
- photosystem I (EC 1.97.1.12) [Arabidopsis thaliana psaA, psaB, psaC]: reduced plastocyanin + oxidized ferredoxin + hnu = oxidized plastocyanin + reduced ferredoxin
   note: natural substrates, generic, protein
   ids: MetaCyc RXN-15479; BRENDA BR49644
Gene names in square brackets are Swiss-Prot proteins with that EC number.